Fnr regulon
Anoxybacillus flavithermus WK1, RegPrecise 3

Biological process: Anaerobic metabolism
Effector: Oxygen
Regulator family: CRP
Regulator locus tag: Aflv_2153
Regulog: Fnr - Bacillales
Regulator type: Transcription factor
Regulation mode: activator
Size: 1 genes in 1 operons
Method: comparative genomics reconstruction; positions are relative to the first gene's start codon

Regulated operons:
- ywcJ. Site: TGTGAAAAACATCACA at -41 (score 5.3). Genes: ywcJ (Aflv_1436): Formate/nitrite family of transporters.
